A0A0A0MQB7
Organism: Mus musculus

Receptors in cell-cell communication lists:
1. A0A0G2JGM8: listed by OmniPath ligrecextra; PMID 27091502, 34022279, 24273166, 25728924, 35907405
2. Adgrl1 (Adhesion G protein-coupled receptor L1): listed by OmniPath ligrecextra; PMID 27091502, 21724987, 34022279, 24273166, 25728924, 35907405